Candidate Homo sapiens genes, from OCR of the figure and alias matching: EGF, EGFR, HBEGF, SRC

Caption: Signaling mechanisms for PGF2α and AL-8810 stimulation of FP receptor. PGF2α activates ERK1/2 through the canonical Gαq/11-PKC-dependent pathway, which seems to be mostly EGFR independent in HEK293 cells, and results in activated ERK1/2 remaining mainly in the cytosol at early time points and translocates to the nucleus at later time points. On the other hand, AL-8810 activates ERK1/2 through FP receptor-dependent EGFR transactivation, via Src kinase and EGF shedding, probably via matrix metalloproteases, leading to a rapid and transient activation of ERK1/2 in the nucleus. RTK, Receptor tyrosine kinase.
Paper: Biasing the Prostaglandin F2α Receptor Responses toward EGFR-Dependent Transactivation of MAPK. Eugénie Goupil, et al. Mol Endocrinol.  July 1, 2012;26(7):1189-1202. PMC5416999, F11
Pathway figure: Signaling mechanisms for PGF2A and AL-8810 stimulation of FP receptor
